di-n-pentyl phthalate
Gallus gallus, Comparative Toxicogenomics Database, MeSH C034171

Interactions in context:
- di-n-pentyl phthalate binds to and results in increased activity of ESR1 protein (PMID 33049310)
